A biosynthetic gene cluster
Organism: Streptomyces bottropensis (NCBI taxon 42235)
Biosynthetic class: PKS, Type II
Locus: KJ437438.1. Evidence linking the locus to the compound: Heterologous expression
Annotation: completeness complete, quality questionable.

Genes, in cluster order
rslC1 (AHL46707.1; 315 aa, + strand): putative cyclase/aromatase. predicted role: biosynthetic, additional; domain order Polyketide_cyc2 - Polyketide_cyc2
rslK1 (AHL46708.1; 89 aa, - strand): acyl carrier protein. predicted role: biosynthetic, additional; domain order ACP
rslK2 (AHL46709.1; 408 aa, - strand): ketosynthase. predicted role: biosynthetic; domain order PKS_KS(Iterative-KS)
rslK3 (AHL46710.1; 422 aa, - strand): ketosynthase. predicted role: biosynthetic; domain order PKS_KS(Iterative-KS)
rslA (AHL46711.1; 343 aa, - strand): acyltransferase. predicted role: biosynthetic, additional; domain order PKS_AT
rslK4 (AHL46712.1; 353 aa, + strand): ketosynthase. predicted role: biosynthetic; domains ksIII
rslT1 (AHL46713.1; 321 aa, - strand): ABc transporter protein. predicted role: biosynthetic, additional
rslT2 (AHL46714.1; 249 aa, - strand): ABc transporter protein. predicted role: transport
rslT3 (AHL46715.1; 319 aa, - strand): ABc transporter protein. predicted role: transport
rslO1 (AHL46716.1; 354 aa, - strand): luciferase-like monooxygenase. predicted role: other
rslO2 (AHL46717.1; 172 aa, - strand): flavin reductase. predicted role: biosynthetic, additional
rslP (AHL46718.1; 375 aa, - strand): putative phosphotransferase. predicted role: biosynthetic, additional; domains APH
rslR1 (AHL46719.1; 269 aa, - strand): SARP regulatory protein. predicted role: regulatory
rslC2 (AHL46720.1; 301 aa, + strand): putative cyclase. predicted role: resistance
rslO3 (AHL46721.1; 238 aa, + strand): ketoreductase. predicted role: biosynthetic, additional; domain order PKS_KR
rslO4 (AHL46722.1; 100 aa, - strand): monooxygenase/putative anthronoxygenase
rslO5 (AHL46723.1; 363 aa, - strand): oxidoreductase. predicted role: biosynthetic, additional
rslC3 (AHL46724.1; 161 aa, - strand): putative cyclase/aromatase
rslR2 (AHL46725.1; 274 aa, - strand): SARP regulatory protein. predicted role: regulatory
rslR3 (AHL46726.1; 1112 aa, - strand): SARP regulatory protein. predicted role: regulatory
rslO6 (AHL46727.1; 342 aa, - strand): luciferase-like monooxygenase. predicted role: other
rslR4 (AHL46728.1; 153 aa, - strand): putative transcriptional regulator. predicted role: regulatory
rslT4 (AHL46729.1; 512 aa, + strand): transporter protein. predicted role: transport
rslO7 (AHL46730.1; 298 aa, + strand): oxidoreductase. predicted role: biosynthetic, additional; domain order PKS_ER
rslO8 (AHL46731.1; 325 aa, + strand): oxidoreductase. predicted role: biosynthetic, additional; domain order PKS_ER
rslO9 (AHL46732.1; 533 aa, + strand): FAD dependent monooxygenase. predicted role: biosynthetic, additional
rslO10 (AHL46733.1; 271 aa, + strand): ketoreductase. predicted role: biosynthetic, additional; domain order PKS_KR
rslH (AHL46734.1; 432 aa, + strand): putative amidohydrolase

References: PMID 22162248, PMID 6209258, PMID 1473997

This cluster makes rishirilide B, rishirilide A (MIBiG BGC0001179).

Compounds
rishirilide B: C21H24O6, 372.1573 Da; SMILES CC1C(=O)c2cc3cccc(c3cc2C(C1(C(=O)O)O)(CCC(C)C)O)O; bioactivity: inhibitor
rishirilide A: C42H48O13, 760.3095 Da; SMILES CC1C(=O)c2cc3cccc(c3cc2C(C1(C(=O)O)O)(CCC(C)C)O)O.CC1C(=O)C2=Cc3cccc(c3C(C24C(C1(C(=O)O4)O)(CCC(C)C)O)O)O; bioactivity: inhibitor